Reaction: 50 sn-glycero-3-phospho-(1'-rac-glycerol) + Acyl phosphatidylglycerol (E.coli) = Acyl-glycerophosphoglycerol (E.coli) + Phosphatidylglycerol (Ecoli)
Not balanced or not checked.
Compounds:
- sn-glycero-3-phospho-(1'-rac-glycerol) (MNXM1106891; chebi:84515), C6H14O8P, charge -1, SMILES O=P([O-])(OCC(O)CO)OC[C@H](O)CO
- Acyl phosphatidylglycerol (E.coli) (MNXM5599; biggM:apg_EC)
- Acyl-glycerophosphoglycerol (E.coli) (MNXM4433; biggM:agpg_EC)
- Phosphatidylglycerol (Ecoli) (MNXM90562; biggM:pg_EC)

The same reaction in each source database:
- BiGG: Glycerophosphoglycerol + 0.02 Acyl phosphatidylglycerol (E.coli) = 0.02 Phosphatidylglycerol (Ecoli) + 0.02 Acyl-glycerophosphoglycerol  (E.coli)

Names: Lysophospholipase L (acyl transfer to phosphatidylglycerol)

Source identifiers: BiGG LPLIPA6
MetaNetX MNXR143195
